7,8-dihydroneopterin triphosphate biosynthesis in Brucella melitensis biotype 2 (strain ATCC 23457)

Class: Cofactor biosynthesis

Sub-pathway: 7,8-dihydroneopterin triphosphate from GTP
Step 1 of 1: GTP cyclohydrolase 1, gene folE (BMEA_A1116), UniProt C0RJ47, EC 3.5.4.16
  GTP + H2O = 7,8-dihydroneopterin 3'-triphosphate + formate + H(+) [RHEA:17473]
  Evidence for the pathway: by sequence model
